MNXR205919: reaction in the MetaNetX namespace

Reaction: 1-Dihomo-Linolenoylglycerophosphoethanolamine (20:3, Delta 8, 11, 14) (MNXM1560722) + cholesterol ester (MNXM1564118) = cholesterol (MNXM726122) + 1,2-distearoylphosphatidylethanolamine (MNXM733922)
Not balanced or not checked.

The same reaction in each source database:
- VMH LCAT43e: cholesterol + phosphatidylethanolamine => cholesterol ester + 1-Dihomo-Linolenoylglycerophosphoethanolamine (20:3, Delta 8, 11, 14)
